Type: protein
Organism: Homo sapiens

Curated causal relations that act on it:
1. RARB (Retinoic acid receptor beta) up-regulates [this protein] by binding.
  Evidence (PMID 1310351; Homo sapiens): Here we report that the transcriptional activity of rar and rxr can be reciprocally modulated by direct interactions between the two proteins.
2. RARG (Retinoic acid receptor gamma) up-regulates [this protein] by binding.
  Evidence (PMID 1310351; Homo sapiens): Here we report that the transcriptional activity of rar and rxr can be reciprocally modulated by direct interactions between the two proteins.
3. 9-cis-retinoic acid (chemical) up-regulates the activity of [this protein] by chemical activation.
  Evidence (PMID 18321241; Homo sapiens): Alitretinoin (9-cis-retinoic acid) is a unique panagonist retinoid, capable of binding to all six known retinoid receptors (RAR-alpha, -beta, -gamma, and RXR-alpha, -beta, -gamma).
4. all-trans-retinoic acid (small molecule) up-regulates the activity of [this protein] by chemical activation.
  Evidence (PMID 17132853; Homo sapiens): The physiological effects of retinoic acids (RAs) are mediated by members of two families of nuclear receptors, the retinoic acid receptors (RARs) and the retinoid X receptors (RXRs), which are encoded by three distinct human genes, RXRalpha, RXRbeta, and RXRgamma.
5. bexarotene (chemical) up-regulates the activity of [this protein] by chemical activation.
  Evidence (PMID 17483357; Homo sapiens, non-small cell lung cancer cell): Bexarotene (LGD1069, Targretin), a selective retinoid X receptor agonist, prevents and reverses gemcitabine resistance in NSCLC cells by modulating gene amplification.

Regulated entity: RXRB
Identifier: P28702
Protein name: Retinoic acid receptor RXR-beta